Subunit: PIGR
Organism: Homo sapiens

Complexes listed under this subunit:
PIGR x6 [PDB; PDB:1xed, PDB:5d4k]
PIGR x2, IGHA1 x4 [PDB; PDB:3chn]
PIGR x2, IGHA2 x4 [PDB; PDB:3cm9]